Curated chemical-gene interactions, Comparative Toxicogenomics Database
Organism: Pimephales promelas

The compound results in increased activity of protein:
- ESR1 (PMID 24689804)

Compound: 4-tert-octylphenol (MeSH C105260)
